USP33 (ubiquitin specific peptidase 33)
Signalling relations curated in SPIKE. Organism: Homo sapiens.

Interacts with: DDX21 (Y2H) [PMID 16169070]; CCHCR1 (Y2H) [PMID 19118533]; ELOB (IP) [PMID 16189514]; ELOC (IP) [PMID 16189514]; ITGB3BP (Y2H) [PMID 16169070, 17145710]; EIF6 (IP) [PMID 16169070]; DDX56 (IP) [PMID 16169070]